Text mining of the figure suggests these Homo sapiens genes: IGF1, MTOR, LAMP2, SIRT1

Caption: Mechanisms of fasting on cancer cells. Fasting suppresses glucose, IGF1, insulin, the MAPK pathway, and heme oxygenase 1 while increasing many autophagy‐regulating components (Atgs, LC3, Beclin1, p62, Sirt1, and LAMP2). Fasting causes cancer cells to release oxidative phosphorylation (OXPHOS) through aerobic glycolysis, which leads to an increase in reactive oxygen species (ROS), p53 activation, DNA damage, and cell death in response to chemotherapy. Fasting activates the autophagic process, which induces cell death through a variety of mechanisms. It also suppresses CD73 and CD39 expression and causes extracellular ATP accumulation, which inhibits Treg cells and the M2 phenotype while activating CD8+ cytotoxic T cells. Fasting also inhibits hemoxygenase 1. It accelerates cellular death and activates CD8+ cytotoxic T lymphocytes, which drive the apoptosis cycle once again.
Paper: Effect of fasting on cancer: A narrative review of scientific evidence. Sagun Tiwari, et al. Cancer Sci. 2022 Oct;113(10):3291-3302. PMC9530862, F2
Pathway figure: Effect of fasting on cancer: A narrative review of scientific evidence
